PdxR regulon
Delftia acidovorans SPH-1, RegPrecise 3

Biological process: Pyridoxine/pyridoxal homeostasis
Regulator family: GntR/MocR
Regulator locus tag: Daci_3711
Regulog: PdxR - Comamonadaceae
Regulator type: Transcription factor
Size: 4 genes in 1 operons
Method: comparative genomics reconstruction; positions are relative to the first gene's start codon

Regulated operons:
- PF03594-PF01168-PF00202-glyA. Site: AAGTGGTCTG-(13)-AAGTGTATGG-(6)-CAGTCCACTT at -114 (score 12.2). Genes: PF03594 (Daci_3710): Putative pyridoxine transport protein; PF01168 (Daci_3709): PLP-binding protein involved in PLP homeostasis; PF00202 (Daci_3708): Pyridoxal phosphate-dependent transferase; glyA (Daci_3707): Serine hydroxymethyltransferase (EC 2.1.2.1).
